Candidate Homo sapiens genes, from OCR of the figure and alias matching: HK2, CD44, CXCR4, CTNNB1, ILK, STAT3
Candidate Mus musculus genes, from OCR of the figure and alias matching: Hk2, Cd44, Cxcr4, Ctnnb1, Ilk, Stat3

Caption: The process of recruiting the normal and leukemic stem cells to the BM microenvironment may depend on endothelium-derived SDF-1α. Oxygen tension gradually declines from the vascular niche to the osteoblastic niche. Under hypoxic conditions of the osteoblastic niche, HIF1-α translocates into the cell nucleus, bind to the DNA target genes carrying a hypoxia-response element (HRE), and initiates the transcription of genes involved in angiogenesis, anaerobic glycolysis, and vasodilation. Activation of growth factors and cytokines, stimulation of SDF-1α/CXCR4 signaling and integrin ligation lead to increased HIF1-α by modulating its stability and increased translation through the PI3K/AKT/mTOR pathway.
Paper: Therapeutic targeting of microenvironmental interactions in leukemia: mechanisms and approaches. Marina Konopleva, et al. Drug Resist Updat. ;12(0):103-113. PMC3640296, F2
Pathway figure: Therapeutic targeting of microenvironmental interactions in leukemia: mechanisms and approaches
